Mir511 (MGI:MGI:3718546)
Organism: Mus musculus
Type: Gene Ontology causal activity model

Annotated activities:
- Mir511 acts causally upstream of or within cellular response to interleukin-4 [PMID 22832163]
- Mir511 acts causally upstream of or within cellular response to mechanical stimulus [PMID 25959411]
- Mir511 acts causally upstream of or within cellular response to lipopolysaccharide [PMID 22832163]
- Mir511 acts causally upstream of or within negative regulation of gene expression (input Mrc1) [PMID 22832163]
- Mir511 acts causally upstream of or within cellular response to type II interferon [PMID 22832163]
- Mir511 acts causally upstream of or within miRNA-mediated post-transcriptional gene silencing [PMID 22832163]